Non-polar-amino-acids (cpd27681) in ModelSEED biochemistry

Synonyms: a non-polar amino acid

MetaCyc Non-polar-amino-acids

Formed in:
- Hydrophobic-amino-acid-esters <=> 2 Non-polar-amino-acids (rxn18083, EC 3.4.21.111)
- H2O [inside] + ATP [inside] + Non-polar-amino-acids [outside] => ADP [inside] + Phosphate [inside] + H+ [inside] + Non-polar-amino-acids [inside] (rxn18580, EC 3.6.3.22, 7.4.2.2)
- H2O + Hydrophobic-amino-acid-esters <=> 2 Non-polar-amino-acids (rxn45762)